A biosynthetic gene cluster
Organism: Myxococcus xanthus DK 1622 (NCBI taxon 246197)
Biosynthetic class: other, nucleoside
Locus: CP000113.1, positions 1789113-1797919. Evidence linking the locus to the compound: Knock-out studies; Gene expression correlated with compound production
Annotation: completeness complete, quality questionable.

Genes, in cluster order
MXAN_1527 (ABF89140.1; 342 aa, - strand): NAD dependent epimerase/dehydratase family protein. predicted role: biosynthetic, additional; domain order NAD_binding_4
elbD (MXAN_1528, ABF88003.1; 1470 aa, - strand): putative long-chain-fatty-acid CoA ligase. predicted role: biosynthetic; domain order NAD_binding_4 - AMP-binding - PP-binding
MXAN_1529 (ABF93100.1; 536 aa, - strand): hypothetical protein
MXAN_1530 (ABF89683.1; 221 aa, - strand): HAD-superfamily subfamily IB hydrolase, TIGR01490
MXAN_1531 (ABF87343.1; 326 aa, - strand): conserved hypothetical protein. predicted role: biosynthetic, additional; domain order NAD_binding_4

References: PMID 24814673, PMID 24520059

This cluster makes VEPE, AEPE, TG-1 (MIBiG BGC0000871).

Compounds
VEPE: C35H69NO7P-, 646.4817 Da; SMILES NCCOP([O-])(OCC(OC(CCCCCCCCCCCC(C)C)=O)CO/C=C\CCCCCCCCCCC(C)C)=O
AEPE: C35H71NO7P-, 648.4974 Da; SMILES NCCOP([O-])(OCC(OC(CCCCCCCCCCCC(C)C)=O)COCCCCCCCCCCCCC(C)C)=O
TG-1: C48H94O5, 750.7101 Da; SMILES CC(C)CCCCCCCCCCCC(OCC(OC(CCCCCCCCCCCC(C)C)=O)COCCCCCCCCCCCCC(C)C)=O